ModelSEED biochemistry: compounds

brassinolide 22-O-sulfate (cpd33970): formula C28H47O9S, charge -1, mass 559.734; SMILES CC(C)[C@H](C)[C@@H](O)[C@H](OS(=O)(=O)[O-])[C@@H](C)C1CC[C@H]2C3COC(=O)[C@H]4C[C@H](O)[C@H](O)C[C@]4(C)C3CC[C@]12C; InChIKey MDJSEODEPHDJBE-XZDDVQLQSA-M; MetaCyc CPD-19794; reaction: 3-phosphoadenylylsulfate + Brassinolide <=> Adenosine 3-5-bisphosphate + H+ + brassinolide 22-O-sulfate (rxn45601)
(+)-stephacidin A (cpd33971): formula C26H29N3O3, charge 0, mass 431.533; SMILES CC1(C)C=Cc2c(ccc3c4c([nH]c23)C(C)(C)C2C[C@]35CCCN3C(=O)[C@@]2(C4)NC5=O)O1; InChIKey YCWBTRJVYADFLQ-DMVVYWCZSA-N; synonyms stephacidin A; MetaCyc CPD-17359; reaction: notoamide T <=> 2 H+ + (+)-stephacidin A (rxn42598)
FR-008-V (cpd33973): formula C59H86N2O18, charge 0, mass 1111.331; SMILES CC1C=CC=CC=CC=CC=CC=CC=CC(OC2O[C@H](C)[C@@H](O)[C@H]([NH3+])[C@@H]2O)CC2OC(O)(CC(O)CC(O)CC(O)CC(=O)CCCC(O)CC(=O)OC1C(C)CC(C)C(O)CC(=O)c1ccc(N)cc1)CC(O)C2C(=O)[O-]; InChIKey NIQQIRWZEBRLKO-HQJWTZORSA-N; synonyms candicidin V; MetaCyc CPD-17190
eupatolitin 3-O-glucoside (cpd33975): formula C23H23O13, charge -1, mass 508.435; SMILES COc1cc2oc(-c3ccc(O)c(O)c3)c(O[C@@H]3O[C@H](CO)[C@@H](O)[C@H](O)[C@H]3O)c(=O)c2c([O-])c1OC; InChIKey QJJFDGNJOXCQPD-XCSGUALTSA-M; synonyms eupatolitin 3-glucoside; MetaCyc CPD-14911; reaction: UDP-glucose + Eupatolitin <=> UDP + H+ + eupatolitin 3-O-glucoside (rxn47335)
2-(2-amino-4-methyl-1,3-thiazol-5-yl)ethanol (cpd33976): formula C6H10N2OS, charge 0, mass 159.226; SMILES Cc1nc(N)sc1CCO; InChIKey XGHVUVFECVBQLK-UHFFFAOYSA-N; synonyms 2-amino-4-methyl-5-hydroxyethylthiazole; 2-aminohydroxyethylthiazole; 5-thiazoleethanol; MetaCyc CPD-15755
2-hydroxyethiin (cpd33978): formula C5H11NO4S, charge 0, mass 181.206; SMILES [NH3+][C@@H](CS(=O)CCO)C(=O)[O-]; InChIKey UVUXOAGEDRREKG-DPVSGNNYSA-N; MetaCyc CPD-17423; reaction: 2-hydroxyethiin <=> Dehydroalanine + 2-(hydroxysulfanyl)ethanol (rxn46393)
(3S,4S)-3-(1-hydroxy-5-methylhexyl)-4-(hydroxymethyl)oxolan-2-one (cpd33982): formula C12H22O4, charge 0, mass 230.303; SMILES CC(C)CCC[C@@H](O)[C@H]1C(=O)OC[C@@H]1CO; InChIKey MZARLLPKPUWXEX-AXFHLTTASA-N; synonyms factor I (S. viridochromogenes); MetaCyc CPD-19906
(3R,4R)-3-[(1S)-1-hydroxy-4-methylhexyl]-4-(hydroxymethyl)oxolan-2-one (cpd33983): formula C12H22O4, charge 0, mass 230.303; SMILES CCC(C)CC[C@H](O)[C@@H]1C(=O)OC[C@H]1CO; InChIKey LOMGRMLVVBQVNJ-HUAZRZQGSA-N; synonyms VB-B; virginiae butanolide B; MetaCyc CPD-19908
GlcA-Rha3S (cpd33984): formula C12H18O14S, charge -2, mass 418.326; SMILES C[C@@H]1OC(O)[C@H](O)[C@H](OS(=O)(=O)[O-])[C@H]1O[C@@H]1O[C@H](C(=O)[O-])[C@@H](O)[C@H](O)[C@H]1O; InChIKey LBSDDQJYJWODJH-NVOLGBCMSA-L; synonyms ulvanobiouronate 3-sulfate A; ulvanobiouronic acid 3-sulfate A; MetaCyc CPD-17745
C55 dolichol phosphate (cpd33985): formula C55H91O4P, charge -2, mass 847.295; SMILES CC(C)=CCC/C(C)=C/CC/C(C)=C/CC/C(C)=C\CC/C(C)=C\CC/C(C)=C\CC/C(C)=C\CC/C(C)=C\CC/C(C)=C\CC/C(C)=C\CCC(C)CCOP(=O)([O-])[O-]; InChIKey RDAJYGWFCSPYQE-LSTWDCEHSA-L; synonyms dolichol-11 phosphate; MetaCyc CPD-17827
alpha-naphthyl butyrate (cpd33986): formula C14H14O2, charge 0; SMILES CCCC(=O)Oc1cccc2ccccc12; InChIKey XIVJNRXPRQKFRZ-UHFFFAOYSA-N; synonyms 1-naphthyl butyrate; naphthalen-1-yl butanoate; MetaCyc CPD0-2591
reduced coenzyme F420-3 (cpd33987): formula C34H40N6O21P, charge -5, mass 899.691; SMILES C[C@H](OP(=O)([O-])OC[C@@H](O)[C@@H](O)[C@@H](O)CN1c2cc(O)ccc2Cc2c1[nH]c(=O)[nH]c2=O)C(=O)N[C@@H](CCC(=O)N[C@@H](CCC(=O)N[C@@H](CCC(=O)[O-])C(=O)[O-])C(=O)[O-])C(=O)[O-]; InChIKey ILOFAOJBISGTCU-LROHGRLLSA-I; synonyms reduced factor 420-3; reduced factor F420-3; MetaCyc CPD-19649
notoamide C (cpd33990): formula C26H31N3O4, charge 0, mass 449.549; SMILES C=CC(C)(C)[C@]1(C[C@@H]2NC(=O)[C@@H]3CCCN3C2=O)C(=O)Nc2c1ccc1c2C=CC(C)(C)O1; InChIKey KNFZHRYXLWKRSU-XWXLMPLOSA-N; synonyms (3S,8aS)-3-{[(3S)-7,7-dimethyl-3-(2-methylbut-3-en-2-yl)-2-oxo-1,2,3,7-tetrahydropyrano[2,3-g]indol-3-yl]methyl}hexahydropyrrolo[1,2-a]pyrazine-1,4-dione; MetaCyc CPD-17362; ChEBI 145685; reaction: NADPH + O2 + H+ + notoamide E => H2O + NADP + notoamide C (rxn45039)
beta-D-glucopyranose 1,6-bisphosphate (cpd33991): formula C6H10O12P2, charge -4, mass 336.085; SMILES O=P([O-])([O-])OC[C@H]1O[C@@H](OP(=O)([O-])[O-])[C@H](O)[C@@H](O)[C@@H]1O; InChIKey RWHOZGRAXYWRNX-DVKNGEFBSA-J; synonyms beta-D-glucose 1,6-P2; beta-glucose 1,6-bisphosphate; MetaCyc CPD-16577
pyrethrin II (cpd33992): formula C22H28O5, charge 0, mass 372.46; SMILES C=C/C=C\CC1=C(C)[C@@H](OC(=O)[C@@H]2[C@@H](/C=C(\C)C(=O)OC)C2(C)C)CC1=O; InChIKey VJFUPGQZSXIULQ-XIGJTORUSA-N; MetaCyc CPD-14456
dF-dCTP (cpd33993): formula C9H11F2N3O13P3, charge -3; SMILES Nc1ccn([C@@H]2O[C@H](COP(=O)([O-])OP(=O)(O)OP(=O)([O-])[O-])[C@@H](O)C2(F)F)c(=O)n1; InChIKey YMOXEIOKAJSRQX-QPPQHZFASA-K; synonyms gemcitabine 5'-triphosphate; gemcitabine-5'-triphosphate; MetaCyc CPD0-2635
(R)-N-methylnorlaudanosoline (cpd33994): formula C17H20NO4, charge 1, mass 302.349; SMILES C[NH+]1CCc2cc(O)c(O)cc2[C@H]1Cc1ccc(O)c(O)c1; InChIKey VHRSWCTVFBWHKE-CYBMUJFWSA-O; synonyms (R)-N-methylntetrahydropapaveroline; (R)-laudanosoline; MetaCyc CPD-21518; reaction: S-Adenosyl-L-methionine + (R)-Norlaudanosoline <=> S-Adenosyl-homocysteine + H+ + (R)-N-methylnorlaudanosoline (rxn46846)
21-phosphorifampicin (cpd33995): formula C43H57N4O15P, charge -2, mass 900.915; SMILES CO[C@H]1/C=C/O[C@@]2(C)Oc3c(C)c(O)c4c(O)c(c(/C=N/N5CCN(C)CC5)c(O)c4c3C2=O)NC(=O)/C(C)=C\C=C\[C@H](C)[C@H](OP(=O)([O-])[O-])[C@@H](C)[C@@H](O)[C@@H](C)[C@H](OC(C)=O)[C@@H]1C; InChIKey DLPFYGTUMXCNLJ-WSSVZIAPSA-L; synonyms 21-phosphorifampin; phospho-RIF; MetaCyc CPD-20026; reaction: H2O + ATP + 3-[(4-methylpiperazin-1-yl)iminomethyl]rifamycin => Phosphate + AMP + 2 H+ + 21-phosphorifampicin (rxn43156)
3-methylpentanoate (cpd33997): formula C6H11O2, charge -1, mass 115.152; SMILES CCC(C)CC(=O)[O-]; InChIKey IGIDLTISMCAULB-UHFFFAOYSA-M; synonyms 3-methylpentanoic acid; 3-methylvalerate; 3-methylvaleric acid; beta-methylvalerate; MetaCyc CPD-20278; ChEBI 167610; reaction: ATP + CoA + 3-methylpentanoate <=> PPi + AMP + 3-methylpentanoyl-CoA (rxn56214)
teleocidin B-2 (cpd33998): formula C28H41N3O2, charge 0, mass 451.651; SMILES C=C[C@]1(C)CC[C@](C)(C(C)C)c2cc3c4c(c[nH]c4c21)C[C@@H](CO)NC(=O)[C@H](C(C)C)N3C; InChIKey PEYTUVXFLCCGCC-FENHPFPBSA-N; MetaCyc CPD-18337
(2S,4Z)-2-aminohex-4-enoate (cpd34000): formula C6H11NO2, charge 0, mass 129.158; SMILES C/C=C/C[C@H]([NH3+])C(=O)[O-]; InChIKey OPOBBDXDRHKTJF-HRJJCQLASA-N; synonyms L-2-amino-trans-4-hexenoate; MetaCyc CPD-19574
beta-D-allofuranose (cpd34002): formula C6H12O6, charge 0, mass 180.157; SMILES OC[C@@H](O)[C@H]1O[C@@H](O)[C@H](O)[C@@H]1O; InChIKey AVVWPBAENSWJCB-AIECOIEWSA-N; synonyms WURCS=2.0/1,1,0/[a2222h-1b_1-4]/1/; MetaCyc CPD-16934; ChEBI 50256; reaction: beta-D-allopyranose <=> beta-D-allofuranose (rxn46120)
4beta-acetoxyprobotryane (cpd34004): formula C17H28O3, charge 0, mass 280.406; SMILES CC(=O)O[C@H]1C[C@@H](C)[C@@H]2CC[C@@]3(C)CC(C)(C)[C@H]1[C@]23O; InChIKey XGHOTUXLATYPBX-ZNSICBADSA-N; MetaCyc CPD-20912
EDDS (cpd34006): formula C10H14N2O8, charge -2, mass 290.229; SMILES O=C([O-])CC([NH2+]CC[NH2+]C(CC(=O)[O-])C(=O)[O-])C(=O)[O-]; InChIKey VKZRWSNIWNFCIQ-UHFFFAOYSA-L; synonyms N,N'-ethylenediaspartate; N,N'-ethylenediaspartic acid; ethylenediamine-N,N'-disuccinate; ethylenediamine-N,N'-disuccinic acid; MetaCyc CPD-21083
sucrose-2-(2-methyl)butyryl-4-(2-methyl)butyryl-3-(6-methyl)heptanoyl-6-isobutyrate (cpd34007): formula C34H58O15, charge 0, mass 706.823; SMILES CCC(C)C(=O)O[C@H]1[C@@H](O[C@]2(CO)O[C@H](CO)[C@@H](O)[C@@H]2O)O[C@H](COC(=O)C(C)C)[C@@H](OC(=O)C(C)CC)[C@@H]1OC(=O)CCCCC(C)C; InChIKey PTNXUEMRTYROFJ-XMXOBRKPSA-N; synonyms 2,4-di(2-methyl)butanoyl-3-(6-methyl)heptanoyl-6-isobutanoyl-sucrose; MetaCyc CPD-20299; reaction: Isobutyryl-CoA + sucrose-2-(2-methyl)butyryl-4-(2-methyl)butyryl-3-(6-methyl)heptanoate <=> CoA + sucrose-2-(2-methyl)butyryl-4-(2-methyl)butyryl-3-(6-methyl)heptanoyl-6-isobutyrate (rxn60531)
firefly dehydroluciferin (cpd34008): formula C11H5N2O3S2, charge -1, mass 277.292; SMILES O=C([O-])c1csc(-c2nc3ccc(O)cc3s2)n1; InChIKey CYCGRDQQIOGCKX-UHFFFAOYSA-M; MetaCyc CPD-20212
[non-ribosomal peptide synthase] group (cpd34014): synonyms non-ribosomal peptide synthase; MetaCyc NRPS-Group
Ile-Asn (cpd34015): formula C10H19N3O4, charge 0, mass 245.278; SMILES CC[C@H](C)[C@H]([NH3+])C(=O)N[C@@H](CC(N)=O)C(=O)[O-]; InChIKey HZYHBDVRCBDJJV-HAFWLYHUSA-N; synonyms L-isoleucyl-L-asparagine; MetaCyc CPD-20358
tulipalin B (cpd34017): formula C5H6O3, charge 0, mass 114.101; SMILES C=C1C(=O)OC[C@H]1O; InChIKey BFLSLERVRLOFCX-SCSAIBSYSA-N; MetaCyc CPD-18287; reaction: 6-O-[(3S)-3,4-dihydroxy-2-methylenebutanoyl]-D-glucose => D-Glucose + tulipalin B (rxn48352)
L-mannitol (cpd34018): formula C6H14O6, charge 0, mass 182.173; SMILES OC[C@H](O)[C@H](O)[C@@H](O)[C@@H](O)CO; InChIKey FBPFZTCFMRRESA-BXKVDMCESA-N; synonyms L-mitobronitol; MetaCyc CPD-15701
(5Z)-dodec-5-enoate (cpd34020): formula C12H21O2, charge -1, mass 197.297; SMILES CCCCCC/C=C\CCCC(=O)[O-]; InChIKey IJBFSOLHRKELLR-FPLPWBNLSA-M; synonyms (5Z)-dodec-5-enoic acid; cis-5-dodecenoic acid; MetaCyc CPD-17910
2-amino-1-phenol-4-sulfonic acid (cpd34023): formula C6H6NO4S, charge -1, mass 188.178; SMILES Nc1cc(S(=O)(=O)[O-])ccc1O; InChIKey ULUIMLJNTCECJU-UHFFFAOYSA-M; synonyms 2-amino-4-sulfophenol; 2-hydroxy-5-sulfoaniline; 3-amino-4-hydroxybenzenesulfonate; 3-amino-4-hydroxybenzenesulfonic acid; 4-hydroxy-3-aminobenzenesulfonic acid; 4-hydroxymetanilic acid; o-aminophenol-p-sulfonic acid; MetaCyc CPD-14884
syringaldehyde (cpd34024): formula C9H10O4, charge 0, mass 182.176; SMILES COc1cc(C=O)cc(OC)c1O; InChIKey KCDXJAYRVLXPFO-UHFFFAOYSA-N; MetaCyc CPD-17106; reaction: H2O + NAD + syringaldehyde => NADH + 2 H+ + Syringic acid (rxn40999)
manumycin B (cpd34026): formula C28H33N2O7, charge -1, mass 510.586; SMILES CCCCC(C)/C=C(\C)C(=O)NC1=C[C@@](O)(/C=C/C=C/C=C/C(=O)NC2=C([O-])CCC2=O)[C@@H]2O[C@@H]2C1=O; InChIKey ZGICGDCGECBVTD-ULNOGCHZSA-M; MetaCyc CPD-18769
Ile-Gln (cpd34028): formula C11H21N3O4, charge 0, mass 259.305; SMILES CC[C@H](C)[C@H]([NH3+])C(=O)N[C@@H](CCC(N)=O)C(=O)[O-]; InChIKey CNPNWGHRMBQHBZ-ZKWXMUAHSA-N; synonyms L-isoleucyl-L-glutamine; MetaCyc CPD-20376
UDP-2-acetamido-3-acetamidino-2,3-dideoxy-alpha-D-mannuronate (cpd34030): formula C19H27N5O17P2, charge -2, mass 659.393; SMILES CC(=[NH2+])N[C@H]1[C@H](O)[C@@H](C(=O)[O-])O[C@H](OP(=O)([O-])OP(=O)([O-])OC[C@H]2O[C@@H](n3ccc(=O)[nH]c3=O)[C@H](O)[C@@H]2O)[C@H]1NC(C)=O; InChIKey MZPFKUNCKIWISV-ZVWGYSLJSA-L; synonyms UDP-2,3-diacetamidino-2,3-dideoxy-alpha-D-mannuronate; UDP-2-acetamido-3-acetamidino-2,3-dideoxy-alpha-D-mannuronic acid; UDP-alpha-D-ManNAc3NAmA; MetaCyc CPD-15673; reaction: H2O + UDP-2-acetamido-3-acetamidino-2,3-dideoxy-alpha-D-mannuronate => NH3 + UDP-2,3-diacetamido-2,3-dideoxy-alpha-D-mannuronate (rxn42313)
hexabromo-2,2'-bipyrrole (cpd34032): formula C8H2Br6N2, charge 0, mass 605.541; SMILES Brc1[nH]c(-c2[nH]c(Br)c(Br)c2Br)c(Br)c1Br; InChIKey CKUAYXRLIBAUTH-UHFFFAOYSA-N; MetaCyc CPD-20553; reaction: O2 + 2 H+ + 2 Reduced-ferredoxins + 2 2,3,4-tribromo-1H-pyrrole <=> 2 H2O + 2 Oxidized-ferredoxins + hexabromo-2,2'-bipyrrole (rxn44221)
(-)-alpha-isocomene (cpd34037): formula C15H24, charge 0, mass 204.355; SMILES CC1=C[C@]2(C)CCCC23[C@H](C)CC[C@@]13C; InChIKey SAOJPWFHRMUCFN-LKWLHFCZSA-N; MetaCyc CPD-14797; reaction: Farnesyldiphosphate <=> PPi + (-)-alpha-isocomene (rxn45188)
dammarane (cpd34038): formula C30H54, charge 0, mass 414.757; SMILES CC(C)CCC[C@@H](C)[C@H]1CC[C@]2(C)[C@@H]1CC[C@@H]1[C@@]3(C)CCCC(C)(C)[C@@H]3CC[C@]12C; InChIKey OORMXZNMRWBSTK-LGFJJATJSA-N; MetaCyc CPD-21332
(2S,4S,6S,8S,10R,12R,14R,16R)-17-hydroxy-2,4,6,8,10,12,14,16-octamethyl-dotriacontanoate (cpd34040): formula C40H79O3, charge -1, mass 608.062; SMILES CCCCCCCCCCCCCCCC(O)[C@H](C)C[C@H](C)C[C@H](C)C[C@H](C)C[C@H](C)C[C@H](C)C[C@H](C)C[C@H](C)C(=O)[O-]; InChIKey HCTBUGXAFRDFOG-WVPQRUSMSA-M; synonyms C40-hydroxyphthioceranate; hydroxyphthioceranic acid; MetaCyc CPD-18594